Relations of Homo sapiens PGA5 in Comparative Toxicogenomics Database, through Pathway Commons

PGA5 is affected by antimycin A [PMID 33512557]; aristolochic acid A [PMID 33212167]; azoxystrobin [PMID 33512557]; benzo[a]pyrene [PMID 27901495]; deguelin [PMID 33512557]; picoxystrobin [PMID 33512557]; pyrimidifen [PMID 33512557]; rotenone [PMID 33512557]; tebufenpyrad [PMID 33512557]; thifluzamide [PMID 33512557]; triclosan [PMID 30510588]; valproic acid [PMID 29154799].